Relations of Homo sapiens CENPVL1 in Comparative Toxicogenomics Database, through Pathway Commons

CENPVL1 is affected by butanal [PMID 26079696]; valproic acid [PMID 24935251].